SAPAP
Organism: Homo sapiens
Source: UniProt family, family

Members (5):
1. DLGAP1, DLGAP2, DLGAP3, DLGAP4, DLGAP5